A pathway in Mus musculus.

How the pathway is wired (the order is not curated; it follows the arrows of the diagram):
1. Myo1e -- Nphs1
2. MICRORNA 193A [nucleus] inhibits Wt1
3. (Cd2ap, Fat1, Podxl, Nphs1, Wt1) leads to STABILIZES PODOCYTE CYTOSKELETON
4. Myh9 -- Lmx1b
5. TT catalyses TT
6. Dkk1 leads to DESTRUCTION OF PODOCYTE ARCHITECTURE
7. Dkk1 inhibits WNT1
8. DESTRUCTION OF PODOCYTE ARCHITECTURE leads to Synpo
9. PODOCYTOPENIA leads to PRIMARY FSGS
10. PRIMARY FSGS leads to ESRD
11. CsA inhibits Synpo
12. (Vcl, Ptk2, Synpo, ACTN4, Lims1, Tln1, Ilk, Dag1, PARVA, Utrn) leads to PRIMARY INJURY
13. PRIMARY INJURY leads to (Tlr4, Irf6, RITUXIMAB, Cd80)
14. ANTICLA4 leads to Cd80
15. RITUXIMAB leads to (Tlr4, Irf6, RITUXIMAB, Cd80)
16. Nck1 leads to P13K
17. Nck1 leads to ACTIN
18. P13K leads to Akt1
19. Akt1 is converted to APOPTOSIS
20. MYCOPHENOLATE MOFETIL leads to Cd80
21. Dag1 -- Agrn
22. Notch1 leads to Ctnnb1 (dashed line)
23. Ctnnb1 leads to Notch1 (dashed line)
24. CALCIUM leads to CALCINEURIN
25. CALCIUM leads to CALCIUM

Also drawn, without a connecting line: (Col4a5, Col4a3, Col4a4); (Kirrel3, Kirrel2, Nphs1); Nphs1; Nphs2; Plce1; Cd2ap; ACTN4; Trpc6; Inf2; Myo1e; Lmx1b; Scarb2; Podxl; Cd151; Fat1; Itgb4; Lamb2; MT-TL1; Wt1; Smarcal1; Myh9; Irf6; Ywhaq; Ctsl; Camk2b; Vim; Pcna [nucleus]; Lrp5; Mki67 [nucleus]; Lrp6; Tlr4; Notch1; Ptpro; Cdkn1a; Mme; Pax2; Synpo [extracellular region]; Cr1l; Krt8; Cdh2; Cldn1; Utrn [extracellular region]; Plcg1; Cdkn1c; Vcl [extracellular region]; Cdkn1b; Lims1 [extracellular region]; Ilk [extracellular region]; Itgav; Tln1 [extracellular region]; Itgb3; Dag1 [extracellular region]; Tgfb1; Itga3; Itgb1; Vtn

Members (73): Itgav, Tlr4, Camk2b, Akt1, Dnm1, Kirrel3, Itgb3, Vcl, Jag1, Kirrel2, Nck1, Cd151, Ctsl, Ptpro, Lama5, Dkk1, Fyn, Plaur, Ptk2, Irf6, Vtn, Ywhaq, Synpo, Tgfb1, Agrn, Cd2ap, Krt8, Nphs2, Lamb2, Nphs1, Plcg1, Cdkn1b, Cr1l, Pax2, Podxl, Lmx1b, Myo1e, Scarb2, MT-TL1, Fat1, Itgb4, Col4a5, Cdkn1c, Mme, Vim, Cdkn1a, Plce1, Actn4, Myh9, Smarcal1, Wt1, Inf2, Trpc6, Pcna, Mki67, Cdh2, Cldn1, Col4a3, Col4a4, Lims1, Cd80, Notch1, Ctnnb1, Lrp6, Lrp5, Tln1, Ilk, Itgb1, Itga3, Dag1, Parva, Utrn, WNT1

Compounds: CsA (PubChem-compound 5284373), RITUXIMAB (CAS 174722-31-7), MYCOPHENOLATE MOFETIL (PubChem-compound 5281078)

This is the pathway: Primary focal segmental glomerulosclerosis (FSGS)
Mus musculus pathway, WikiPathways WP2573
Classified as: glomerular capillary endothelial cell; kidney failure pathway

Primary or idiopathic focal segmental glomerulosclerosis (FSGS) a cause of nephrotic syndrome in children and adolescents, as well as an important cause of end stage renal disease in adults. FSGS is mainly associated with foot process effacement, proliferation of mesangial, endothelial and epithelial cells in the early stages followed by collapse of glomerular capillaries leading to scarring. It may lead to dramatic manifestations such as proteinuria, hypoaluminemia, and hypertension. Also, there are many inheritable genetic abnormalities that can cause podocyte damage of FSGS caused by mutations in proteins that are important for podocyte function. The genes include CD2AP, MYO1E, WNT1, and LAMB2.
On the far left, the diagram illustrates molecular interactions between a normal podocyte and matrix interactions. ACTN4 and SYNPO and DAG1 interacting with AGRN associate with the actin cytoskeleton; these actin associated proteins might play a role in maintaining podocyte and GBM architecture. DAG1 binds to UTRN, which in turn binds an actin filament, thus completing the link between the actin-based cytoskeleton and the extracellular matrix. Podocyte foot processes are anchored to the glomerular basement membrane (GBM) via ITGB1 and ITGA3 integrin complex and DAG1-UTRN complex. Transmembrane proteins such as LAMA5 and CD151 bind to ITGB1 and ITGA3, respectively. The intracellular integrins combine with cytoskeletal via intermediates which include TLN1, VCL, and PAX complex and the ILK, PARVA, and LIMS1 complex. (Guanghua Hu et. al 2013 - Biomedicine and Aging Pathology vol 3)
Upon primary podocyte injury, there are multiple pathways involved in podocyte injury. "Sustaining NPHS1 and phosphorylation might contribute to both anti-apoptotic signaling and actin polymerization. The CD80 pathway may be targeted by TLR4 or blocking the binding of B7-1 to slit diaphragm structure proteins such as KIRREL2/3. PLAUR could be inhibited by interfering with binding of PLAUR and ITGAV/B3 integrin, inhibiting ITGB3 integrin activation, or inhibiting binding of ITGAV/B3 integrin to VTN. The notch pathway can be targeted by interfering with its upstream activation by blocking the TGF-β1 effect, inhibiting γ-secretase, which is required for proteolytic receptor activation, or interfering with target gene transcription." (Reiser J. et al 2010 - Kidney Int vol 77) Post podocyte development, increased activation of NOTCH1 and WNT/CTNNB1 activities contribute to glomerulosclerosis. Expression of JAG1 on the ligand-expressing cell induces proteolytic cleavage of the Notch receptor on the signal-receiving cell, releasing the NOTCH1. DKK1 inhibits WNT1 binding to LRP5/6. By inhibiting the destruction of CTNNB1, CTNNB1 is stablilized. "The CTSL pathway could be targeted by specifically inhibiting CTSL expression or activity, shifting the equilibrium of SYNPO toward the phosphorylated form by inhibiting calcineurin-mediated dephosphorylation or enhancing PKA or CAMK2B-mediated phosphorylation, protecting SYNPO and DNM1 by compounds that bind to the CTSL cleavage site, or delivering cleavage-resistant SYNPO and DNM1 mutants." (Reiser J. et al 2010 - Kidney Int vol 77)
The destruction of podocyte's cytoskeleton architecture leads to lose of normal podocyte epitopes such as VIM, SYNPO, and WT1, and lose of cyclin-dependent kinase inhibitors CDKN1C and CDKN1B. Also, podocytes acquire proliferation of CDKN1A. This leads to podocytopenia which have been shown to cause primary FSGS and then followed by end-stage renal disease (ESRD). FSGS is also induced by microRNA-193a and its downregulation of WT1, destroying podocyte foot processes.
There is insufficient evidence that segmental glomerular lesions can be caused by other drugs or toxins, apart from some used experimentally such as doxorubicin and puromycin aminonucleoside. 
Treatments such as steroids, high-dose cyclosporine, ritxuximab can reduce proteinuria based on their immunosuppressive properties and through stabilization of the podocyte actin cytoskeleton.

Diagram labels: Podocyte-Associated Genetic Glomerular Diseases; TRANSMISSION; CHROMOSOME; PROTEIN; GENE; TYPE; 19Q13.1; 1Q25-Q31; 10Q23; AD/AR; 6P12.3; 19Q13; 11Q21-22; 14Q; 15Q21-Q22; 9Q33.3; 4Q21.1; 11P15.5; NUCLEUS; 17Q25; 3P21; PODOCYTE; MATERNAL; 11P13; GLOMERULAR BASEMENT MEMBRANE; 2Q35; Legend; COMPLEX; 22Q12.3; AR: Autosomal Dominant; AD: Autosomal Recessive; TT: Therapeutic Target (increase); TT: Therapeutic Target (decrease); F-ACTIN; PKA; NORMAL PODOCYTE; Y-SECRETASE; NORMAL EPITOPES; SLIT DIAPHRAGM DISRUPTION; PAX; Proteins involved in Podocyte cytoskeleton
References:
- Reiser J et al. (2010) Toward the development of podocyte-specific drugs. Kidney Int. PMID 20130528
- Canaud G et al. (2010) Therapeutic approach to focal and segmental glomerulosclerosis recurrence in kidney transplant recipients. Transplant Rev (Orlando). PMID 20537521
- Hu, G et al. (2013) Mechanism of podocyte detachment: Targeting transmembrane molecules between podocytes and glomerular basement membrane Biomedicine & Aging Pathology. DOI 10.1016/j.biomag.2013.01.007
- Kato H et al. (2012) Repair problems in podocytes: Wnt, Notch, and glomerulosclerosis. Semin Nephrol. PMID 22958489
- Meyrier A (2011) Focal and segmental glomerulosclerosis: multiple pathways are involved. Semin Nephrol. PMID 21839365
- Rood IM et al. (2012) Genetic causes of focal segmental glomerulosclerosis: implications for clinical practice. Nephrol Dial Transplant. PMID 22334613
- Gebeshuber CA et al. (2013) Focal segmental glomerulosclerosis is induced by microRNA-193a and its downregulation of WT1. Nat Med. PMID 23502960